A compound

## Properties
- Formula: C42H69NO15
- Exact mass: 827.4667
- Mol weight: 827.99

## Classification
- Lipids > PK  Polyketides > PK04 Macrolides and lactone polyketides
- Prodrugs [br08324.html]

Name of this compound: Josamycin
KEGG compound C12662
Also called: Leucomycin A3

## Comment
- Same as: D01235

## Cross-references
- CAS: 16846-24-5
- PubChem: 583052
- ChEBI: 31739
- KNApSAcK: C00018736
- J-GLOBAL: J979B
